Organism: Mus musculus

Ligands in cell-cell communication lists:
1. Phosphate: listed by MEBOCOST; metabolite transporter; PMID 30721528

Receptor: Slc20a2
Protein name: Sodium-dependent phosphate transporter 2